clevidipine
organism not stated, Comparative Toxicogenomics Database, MeSH C118563

Effects on cell and tissue processes:
- clevidipine results in decreased monoatomic ion transport (PMID 17714030)
- clevidipine results in increased vasodilation, in Arteries (PMID 17714030)
